Amylocaine hydrochloride
KEGG drug D07572
Also called: Dolodent (TN)

## Properties
- Formula: C14H21NO2. HCl
- Exact mass: 271.1339
- Mol weight: 271.78

## Efficacy
- Anesthetic (local)

## Comment
- Chemical structure group: DG01247

## Cross-references
- CAS: 532-59-2
- PubChem: 51091891
- LigandBox: D07572
- NIKKAJI: J138.958K
